MNXR158861: HMR 8510

Reaction: (R)-S-lactoylglutathione [side 1] = (R)-S-lactoylglutathione [side 2]
Mass and charge balanced. Transport between compartments.
Compounds:
- (R)-S-lactoylglutathione (MNXM1093274; chebi:57474), C13H20N3O8S, charge -1, SMILES C[C@@H](O)C(=O)SC[C@H](NC(=O)CC[C@H]([NH3+])C(=O)[O-])C(=O)NCC(=O)[O-]

The same reaction in each source database:
- BiGG HMR_8510 (HMR 8510): (R)-S-Lactoylglutathione [mitochondrion] = (R)-S-Lactoylglutathione [cytosol]
- VMH HMR_8510: (R)-S-lactoylglutathionate(1-) [cytosol] => (R)-S-lactoylglutathionate(1-) [mitochondrion]
